CASC4: innate immunity interactions
Curated in InnateDB. Organism: Homo sapiens.

- CASC4 interacts with ELAVL1 (physical association; CASC4 rna). anti bait coimmunoprecipitation, epithelial cell, cervical cancer cell line, PMID 19322201